MNXR109504: (S)-1-phenylethanol:NAD+ oxidoreductase

Reaction: NADH + acetophenone + H(+) = (S)-1-phenylethanol + NAD(+)
Mass and charge balanced.
EC numbers: 1.1.1.1 (alcohol dehydrogenase); 1.1.1.14 (L-iditol 2-dehydrogenase); 1.1.1.311 ((S)-1-phenylethanol dehydrogenase)

The same reaction in each source database:
- KEGG R05352 ((S)-1-phenylethanol:NAD+ oxidoreductase): (S)-1-Phenylethanol + NAD+ <=> Acetophenone + NADH + H+
- MetaCyc RXN-1302: (S)-1-phenylethanol + NAD+ <=> H+ + acetophenone + NADH
- Rhea 28198: (S)-1-phenylethanol + NAD(+) = acetophenone + NADH + H(+)
- SABIO-RK 10766: NAD+ + S-(-)-1-Phenylethanol = NADH + H+ + Acetophenone
- SABIO-RK 14876: NAD+ + (S)-1-Phenylethanol = NADH + H+ + Acetophenone
- ModelSEED rxn39498 ((S)-1-phenylethanol:NAD+ oxidoreductase): NAD + (S)-1-Phenylethanol = NADH + H+ + Acetophenone
